Caspase-4 (gene CASP4, UniProt P49662, HMDBP14456); also called CASP-4, ICE and Ced-3 homolog 2, ICE(rel)-II, Mih1, Protease TX, ICH-2

Organism: Homo sapiens
EC: 3.4.22.57
Specific function: Inflammatory caspase that acts as an essential effector of NLRP3 inflammasome-dependent CASP1 activation and IL1B and IL18 secretion in response to non-canonical activators, such as UVB radiation, cholera enterotoxin subunit B and cytosolic LPS (PubMed:23516580, PubMed:24879791, PubMed:25119034, PubMed:22246630, PubMed:26174085, PubMed:26173988, PubMed:26508369, PubMed:25964352). Thiol protease that cleaves a tetrapeptide after an Asp residue at position P1 (PubMed:7797510, PubMed:23516580). Independently of NLRP3 inflammasome and CASP1, promotes pyroptosis, through GSDMD cleavage and activation, followed by IL1A, IL18 and HMGB1 release in response to non-canonical inflammasome activators (PubMed:26375003, PubMed:32109412). Plays a crucial role in the restriction of Salmonella typhimurium replication in colonic epithelial cells during infection: in later stages of the infection, LPS from cytosolic Salmonella triggers CASP4 activation, which catalyzes cleavage of GSDMD, resulting in pyroptosis of infected cells and their extrusion into the gut lumen, as well as in IL18 secretion (PubMed:25121752, PubMed:26375003, PubMed:25964352, PubMed:32109412). Cleavage of GSDMD is not strictly dependent on the consensus cleavage site but depends on an exosite interface on CASP4 that recognizes and binds the Gasdermin-D, C-terminal (GSDMD-CT) part (PubMed:32109412). Pyroptosis limits bacterial replication, while cytokine secretion promotes the recruitment and activation of immune cells and triggers mucosal inflammation (PubMed:25121752, PubMed:26375003, PubMed:25964352). Involved in LPS-induced IL6 secretion; this activity may not require caspase enzymatic activity (PubMed:26508369). Involved in cell death induced by endoplasmic reticulum stress and by treatment with cytotoxic APP peptides found Alzheimer's patient brains (PubMed:15123740, PubMed:22246630, PubMed:23661706). Activated by direct binding to LPS without the need of an upstream sensor (PubMed:25119034). Does not directly process IL1B (PubMed:7743998, PubMed:7797510, PubMed:7797592). During non-canonical inflammasome activation, cuts CGAS and may play a role in the regulation of antiviral innate immune activation (PubMed:28314590).
Domains: CARD (PF00619)

Pathways
Neutrophil extracellular trap formation (map04613); NOD-like receptor signaling pathway (map04621); Pathogenic Escherichia coli infection (map05130); Salmonella infection (map05132); Shigellosis (map05131)

Associated metabolites
Tetrapeptide

Gene Ontology
Biological process: cellular response to amyloid-beta; intrinsic apoptotic signaling pathway; pyroptosis; positive regulation of tumor necrosis factor-mediated signaling pathway; protein autoprocessing; execution phase of apoptosis; regulation of inflammatory response; regulation of apoptotic process; inflammatory response; apoptotic process; proteolysis; innate immune response; intrinsic apoptotic signaling pathway in response to endoplasmic reticulum stress
Cellular component: cytosol; cytoplasm; endoplasmic reticulum; AIM2 inflammasome complex; IPAF inflammasome complex; NLRP3 inflammasome complex; mitochondrion; plasma membrane; extracellular region; endoplasmic reticulum membrane; protein-containing complex
Molecular function: cysteine-type endopeptidase activity involved in apoptotic signaling pathway; CARD domain binding; cysteine-type endopeptidase activity

References
PMID 14702039, PMID 15489334, PMID 18669648, PMID 11230166, PMID 16554811, PMID 20068231, PMID 22814378, PMID 30692621, PMID 18511561, PMID 28314590, PMID 32109412, PMID 10986288, PMID 25119034, PMID 26375003, PMID 7743998, PMID 7797592, PMID 7797510, PMID 15123740, PMID 16893518, PMID 22246630, PMID 23661706, PMID 25121752, PMID 24879791, PMID 26174085, PMID 26173988, PMID 25695505, PMID 25964352